PEAR1 (Homo sapiens): relations recorded in Comparative Toxicogenomics Database
Pathway Commons computed the links between genes from records about chemicals. Many just mean that two genes share a chemical or a treatment in the cited papers.

PEAR1 has its expression controlled by INS [PMID 28628672]; NOG [PMID 27188386].
PEAR1 has its state changed by AQP7 [PMID 11972053, 32406909]; AQP9 [PMID 11972053, 19341753, 32406909]; AS3MT [PMID 28537708, 32406909]; CTSL [PMID 23968587, 32406909]; CXCL8 [PMID 25435355, 28238931]; GSTO1 [PMID 16930657, 32406909]; HSPA1A [PMID 25435355, 31730894]; PNP [PMID 12928150, 19248796, 32406909]; SLCO1B1 [PMID 16479312, 32406909].
PEAR1 is affected by 17beta-estradiol [PMID 31614463, 32622090]; 2-palmitoylglycerol [PMID 37199045]; 3-isobutyl-1-methyl-7H-xanthine [PMID 28628672]; Aflatoxin B2 alpha [PMID 30157460]; N(alpha)-methyl-L-tryptophan [PMID 31054353]; acrolein [PMID 32699268]; aflatoxin B1 [PMID 21641981]; all-trans-retinoic acid [PMID 21934132]; alpha-pinene [PMID 32699268]; aristolochic acid A [PMID 33212167]; arsenite(3-) [PMID 32406909]; benzo[a]pyrene [PMID 22228805, 25435355, 27901495, 30157460, 32234424]; bis(2-ethylhexyl) phthalate [PMID 31163220]; cadmium dichloride [PMID 26472689]; cyclosporin A [PMID 25562108, 27989131]; dexamethasone [PMID 28628672]; dorsomorphin [PMID 27188386]; doxorubicin [PMID 29803840]; indometacin [PMID 28628672]; nickel atom [PMID 24768652, 25583101]; ochratoxin A [PMID 29098329]; ozone [PMID 32699268]; phenylmercury acetate [PMID 26272509, 27188386]; potassium chromate [PMID 22714537]; propanal [PMID 26079696].
PEAR1 is affected by quercetin [PMID 21632981]; rotenone [PMID 29955902]; silicon dioxide [PMID 25895662]; sodium arsenite [PMID 34032870]; trichostatin A [PMID 24935251]; tris(2-butoxyethyl) phosphate [PMID 29024780]; valproic acid [PMID 23179753, 24383497, 26272509, 27188386, 28001369, 29154799]; volatile organic compound [PMID 32699268].
PEAR1 is in a complex with G3BP1.